Bifunctional protein folD (folD, PA1796); also called Methylenetetrahydrofolate dehydrogenase, Methenyltetrahydrofolate cyclohydrolase

Organism: Pseudomonas aeruginosa PAO1
General function: Involved in nucleotide binding
Specific function: Catalyzes the oxidation of 5,10- methylenetetrahydrofolate to 5,10-methenyltetrahydrofolate and then the hydrolysis of 5,10-methenyltetrahydrofolate to 10- formyltetrahydrofolate. This enzyme is specific for NADP

Reactions
10-Formyltetrahydrofolate + Hydrogen ion <=> 5,10-Methenyltetrahydrofolic acid + Water
5,10-Methenyltetrahydrofolic acid + NADPH => 5,10-Methylene-THF + NADP

Pathways
Glyoxylate and dicarboxylate metabolism (pae00630); Metabolic pathways (pae01100); Microbial metabolism in diverse environments (pae01120); One carbon pool by folate (pae00670); Reductive carboxylate cycle (CO2 fixation) (pae00720)

Metabolites
5,10-Methenyltetrahydrofolate; 5,10-Methylene-THF; Hydrogen ion; N10-Formyl-THF; NADP; NADPH; Water

Gene Ontology
Function: binding; catalytic activity
Process: cellular aromatic compound metabolic process; cellular metabolic process; folic acid and derivative biosynthetic process; folic acid and derivative metabolic process; metabolic process